Curated chemical-gene interactions, Comparative Toxicogenomics Database
Organism: Helicoverpa armigera

Effects on cell and tissue processes:
- the compound results in increased defense response to insect (PMID 26925624)

Compound: insecticidal crystal protein, Bacillus Thuringiensis (MeSH C030956)
